An enzyme

Reactions in KEGG:
  UDP-N-acetyl-D-glucosamine + Paragloboside <=> UDP + nLc5Cer (R05975)

The enzyme described above: Transferred to 2.4.1.149
EC 2.4.1.163
Class: Transferases > Glycosyltransferases > Hexosyltransferases

Comment:
  Transferred entry: beta-galactosyl-N-acetylglucosaminylgalactosylglucosyl-ceramide beta-1,3-acetylglucosaminyltransferase, now included in EC 2.4.1.149, N-acetyllactosaminide beta-1,3-N-acetylglucosaminyltransferase

History:
  EC 2.4.1.163 created 1989, deleted 2016
